11-oxodihydrotestosterone (cpd46521) in ModelSEED biochemistry

formula C19H28O3, charge 0, mass 304.428; SMILES C[C@]12CCC(=O)C[C@@H]1CC[C@H]1[C@@H]3CC[C@H](O)[C@@]3(C)CC(=O)[C@@H]12; InChIKey RSQKILYTRHKUIJ-HZGXJFKTSA-N

Synonyms: 11-ketodihydrotestosterone; 11KDHT

MetaCyc CPD-23984

Formed in:
- NADP + 11beta-hydroxydihydrotestosterone <=> NADPH + H+ + 11-oxodihydrotestosterone (rxn58102)
Consumed in:
- NADP + 11-oxodihydrotestosterone <=> NADPH + H+ + 11-Keto-testosterone (rxn58914)
- NAD + 11-oxodihydrotestosterone <=> NADH + H+ + 5alpha-Androstane-3,11,17-trione (rxn59744)
- NADP + 11-oxodihydrotestosterone <=> NADPH + H+ + 5alpha-Androstane-3,11,17-trione (rxn60668)